Methanofuran biosynthesis in Methanocaldococcus fervens (strain DSM 4213 / JCM 15782 / AG86) (Methanococcus fervens)

Class: Cofactor biosynthesis

Member: Tyramine--L-glutamate ligase, gene mfnD (Mefer_1180), UniProt C7P8V7, EC 6.3.4.24
  tyramine + L-glutamate + ATP = gamma-L-glutamyltyramine + ADP + phosphate + H(+) [RHEA:43544] PMID:25211225
  Cofactors: Mg(2+), Mn(2+)
  Function: Catalyzes the formation of an amide bond between tyramine and the gamma carboxy group of L-glutamate. The enzyme also accepts phenylethylamine in vitro.
  Evidence for the pathway: curator inference (PMID:25211225)
